ACACB (Homo sapiens): relations recorded in Comparative Toxicogenomics Database
Pathway Commons computed the links between genes from records about chemicals. Many just mean that two genes share a chemical or a treatment in the cited papers.

ACACB changes the state of AKT1 [PMID 33957017]; IRS1 [PMID 33957017].
ACACB controls expression of NPHS1 [PMID 33957017]; PPARGC1A [PMID 33957017]; SIRT1 [PMID 33957017]; SLC2A4 [PMID 33957017].
ACACB has its expression controlled by INS [PMID 28628672]; NOG [PMID 27188386].
ACACB has its state changed by AQP7 [PMID 11972053, 32406909]; AQP9 [PMID 11972053, 19341753, 32406909]; AS3MT [PMID 28537708, 32406909]; CTSL [PMID 23968587, 32406909]; GSTO1 [PMID 16930657, 32406909]; PNP [PMID 12928150, 19248796, 32406909]; SLCO1B1 [PMID 16479312, 32406909].
ACACB is affected by 3-isobutyl-1-methyl-7H-xanthine [PMID 28628672]; 4,4'-sulfonyldiphenol [PMID 27685785]; 6-chloro-2,3,4,9-tetrahydro-1H-carbazole-1-carboxamide [PMID 33957017]; AICA ribonucleotide [PMID 16873680]; Arsenic [PMID 25304211]; Bisphenol B [PMID 34186270]; GW 4064 [PMID 30611723]; Glucose [PMID 33957017]; N(alpha)-methyl-L-tryptophan [PMID 31054353]; O-methyleugenol [PMID 32234424]; Resveratrol [PMID 22898769]; S-(1,2-dichlorovinyl)-L-cysteine [PMID 35811015]; Tenofovir [PMID 20032539]; acrylamide [PMID 32763439]; aflatoxin B1 [PMID 20106945, 27153756]; all-trans-retinoic acid [PMID 21934132]; arsenite(3-) [PMID 32406909]; belinostat [PMID 27188386]; benzo[a]pyrene [PMID 27901495, 30157460, 32234424]; bis(2-ethylhexyl) phthalate [PMID 31163220]; bisphenol A [PMID 34186270, 37701206]; bisphenol F [PMID 34186270]; caffeine [PMID 35688186]; cisplatin [PMID 25450742, 27594783]; cyclosporin A [PMID 20106945, 27989131].
ACACB is affected by dexamethasone [PMID 25047013, 28628672, 31053639]; dicrotophos [PMID 28302478]; dorsomorphin [PMID 27188386]; folic acid [PMID 21867686]; fructose [PMID 18063403]; indometacin [PMID 28628672]; iron dichloride [PMID 35984750]; lead(0) [PMID 19921347, 31636367]; lipopolysaccharide [PMID 35811015]; metformin [PMID 16873680]; methotrexate [PMID 17400583]; methylmercury chloride [PMID 28001369]; nickel atom [PMID 24768652, 25583101]; oleic acid [PMID 30611723]; paracetamol [PMID 21420995, 29067470]; perfluorohexanesulfonic acid [PMID 25812627]; perfluorononanoic acid [PMID 25812627]; perfluorooctane-1-sulfonic acid [PMID 25812627, 37528559]; perfluorooctanoic acid [PMID 25812627]; phenylmercury acetate [PMID 26272509, 27188386]; sodium arsenite [PMID 29301061]; sunitinib [PMID 31533062]; temozolomide [PMID 31758290]; testosterone [PMID 33359661]; thimerosal [PMID 27188386].
ACACB is affected by triclosan [PMID 30510588]; valproic acid [PMID 17292431, 25064622, 25979313, 29501571]; zidovudine [PMID 20032539].
ACACB is in a complex with G3BP1.